Pathway figure: Model diagrams indicating regulation and function of E47 activity
Paper: Gene expression patterns define novel roles for E47 in cell cycle progression, cytokine-mediated signaling, and T lineage development. Ruth Schwartz, et al. Proc Natl Acad Sci U S A. 2006 Jun 27;103(26):9976-9981. PMC1502564, F3
Possible Homo sapiens genes, matched automatically to the figure's text: SOCS3, GFI1, GFI1B

Caption: Model diagrams indicating regulation and function of E47 activity. (A) Model diagram depicting the effects of pre-TCR signaling on E2A function. Signals from the pre-TCR complex abrogate the inhibitory effect of E2A proteins on the proliferation and differentiation of DN3 thymocytes to the DP stage. However, pre-TCR signaling also induces a function of E2A proteins in the down-regulation of CD25 expression. The asterisk indicates novel E-protein activities in response to pre-TCR signaling. Genes regulated by E47 in E2A-deficient lymphomas and during β selection are indicated. (B) Model diagram showing a regulatory network involving cytokine receptor-mediated signaling, E47, and SOCS activities in a common pathway. (C) Similarities of regulatory networks in D. melanogaster sensory organ development and T lineage cells.
